Organism: Homo sapiens

Regulation collected from pathway and interaction resources:
CDC42BPA (Serine/threonine-protein kinase MRCK alpha) activates [this gene product] [ACSN, HPRD, PhosphoPoint, PhosphoSite, REACH, RLIMS-P, SIGNOR, SPIKE, iPTMnet, phosphoELM; PMID 10461188, 10559936, 10613909, 11340065, 11413130, 11950587, 11018042, 11171090]
ROCK1 (Rho-associated protein kinase 1) activates [this gene product] [HINT, HPRD, HPRD-phos, Kinexus, PhosphoPoint, PhosphoSite, REACH, SIGNOR, SPIKE, Sparser, Wang, dbPTM, iPTMnet, phosphoELM; PMID 10436159, 23082153, 11018042, 11340065, 11171090, 23601011, 10652353]
ROCK2 (Rho-associated protein kinase 2) activates [this gene product] [PhosphoPoint, PhosphoSite, REACH, Sparser, Wang, iPTMnet, phosphoELM; PMID 11018042, 11171090, 11340065, 23601011]
PRKCD (Protein kinase C delta type) inhibits [this gene product] [Kinexus, PhosphoNetworks, PhosphoSite, SIGNOR, iPTMnet, phosphoELM; PMID 15923181, 16820362, 22492986]
HIPK3 (Homeodomain-interacting protein kinase 3) acts on [this gene product] [HPRD, PhosphoPoint, SPIKE; PMID 15231748]
Signalling regulators without a cited paper, each acts on [this gene product]: AURKA [PhosphoSite, iPTMnet]
Signalling regulators without a cited paper, each activates [this gene product]: CDC42, PAK1, PAK2, PAK3, PAK4, PAK5, PAK6, TGFB1 [Wang]
Phosphorylation at Ser262 by PRKCD [KEA, PhosphoNetworks, PhosphoSite, phosphoELM; PMID 15923181]
Phosphorylation at Ser283 by PRKCD [KEA, PhosphoSite, SIGNOR, phosphoELM; PMID 15923181, 16820362]; AURKA [PhosphoSite]
Phosphorylation at Thr484 by CDC42BPA [KEA, PhosphoSite, phosphoELM; PMID 11018042, 11171090, 11340065]; ROCK1 [KEA, PhosphoSite, phosphoELM; PMID 11018042, 11171090, 11340065]; ROCK2 [KEA, PhosphoSite, phosphoELM; PMID 11018042, 11171090, 11340065]
Phosphorylation at Thr494 by AURKA [PhosphoSite]
Phosphorylation at Thr505 by ROCK1 [HPRD, KEA, PhosphoSite, REACH, SIGNOR, Sparser, dbPTM; PMID 11018042, 11340065, 11171090, 23082153, 23601011]; ROCK2 [KEA, PhosphoSite, REACH, Sparser; PMID 11018042, 11171090, 11340065, 23601011]; CDC42BPA [HPRD, KEA, REACH, RLIMS-P, SIGNOR, phosphoELM; PMID 11018042, 11171090, 11340065]; AURKA [PhosphoSite]
Phosphorylation at Thr526 by ROCK1 [HPRD, KEA, SIGNOR; PMID 11018042, 11340065]; CDC42BPA [HPRD, KEA; PMID 11340065]
Binding partners, no direction known: CDC37 [HINT, IntAct; PMID 32707033, 35271311, 25036637]; HSP90AB1 [HINT, IntAct, Lit-BM-17; PMID 32707033, 22939624]

Intercellular roles and location: intracellular, receptor

Target: LIMK2
Identifier: P53671
Protein name: LIM domain kinase 2